A biosynthetic gene cluster
Organism: Triticum aestivum  (NCBI taxon 4565)
Biosynthetic class: terpene, Triterpene (precursor FPP)
Locus: GCA_018294505.1. Evidence linking the locus to the compound: Gene expression correlated with compound production [doi:10.1073/pnas.2123299119]; Heterologous expression [doi:10.1073/pnas.2123299119]; Correlation of genomic and metabolomic data [doi:10.1073/pnas.2123299119]
Annotation: completeness complete, quality high, entry retired (Invalid locus information GCA_018294505.1).

The gene products studied in this paper were generated as synthetic constructs either synthesized or amplified from mRNA via RT-PCR and the paper does not provide exact described loci in the chromosomes. 

References: doi:10.1073/pnas.2123299119

This cluster makes brachynacin, ent-pimara-8(14),15-diene, isopimara-7,15-diene, ellarinacin (MIBiG BGC0003146).

Compounds
brachynacin: C32H52O6, 532.3764 Da; class Higher terpenoid; SMILES CC1(C)[C@@H](O)C[C@@H](OC(C)=O)[C@@]2(C)[C@H]1C[C@H](O)[C@@H]3C2=CC[C@@]4(C)[C@@]3(C)CC[C@]5(CO)[C@@H]4[C@H](O)C[C@H]5C(C)C; structure evidence: NMR [doi:10.1073/pnas.2123299119]; Mass spectrometry [doi:10.1073/pnas.2123299119]
ent-pimara-8(14),15-diene: C20H32, 272.2504 Da; class Diterpenoid; SMILES C[C@]12C(CCC3=C[C@](C=C)(C)CC[C@H]32)C(C)(C)CCC1; structure evidence: Mass spectrometry [doi:10.1073/pnas.2123299119]
isopimara-7,15-diene: C20H32, 272.2504 Da; class Diterpenoid; SMILES C[C@@]12C(CC=C3[C@@H]2CC[C@@](C=C)(C)C3)C(C)(C)CCC1; structure evidence: Mass spectrometry [doi:10.1073/pnas.2123299119]
ellarinacin: C30H48O4, 472.3553 Da; class Higher terpenoid; SMILES CC1(C)[C@]2(O)CC[C@@]3(CO2)[C@H]1C[C@H](O)[C@@H]4C3=CC[C@@]5(C)[C@@]4(C)CC[C@]6(C)[C@@H]5[C@H](O)C[C@H]6C(C)C; structure evidence: NMR [doi:10.1073/pnas.2123299119]; Mass spectrometry [doi:10.1073/pnas.2123299119]